Nitriles
Sparus aurata, Comparative Toxicogenomics Database, MeSH D009570

Interactions in context:
- Nitriles inhibits the reaction [Triiodothyronine binds to TTR protein] (PMID 17553549)
